Pathway figure: Evasion of the Host Immune Response by Betaherpesviruses
Paper: Evasion of the Host Immune Response by Betaherpesviruses. Daniel G. Sausen, et al. Int J Mol Sci. 2021 Jul;22(14):7503. PMC8306455, F4
Automatic matches of the figure's words to Homo sapiens gene names (unchecked): FADD, PTEN, MTOR, EGF, EGFR, PDK1, BAX, BCL2
Automatic matches of the figure's words to Mus musculus gene names (unchecked): Fadd, Pten, Mtor, Egf, Egfr, Pdk1, Bax, Gh, Bcl2

Caption: AKT and Apoptosis. There are two apoptotic pathways: extrinsic and intrinsic. The extrinsic pathway begins when ligands such as FAS ligand (FASL) or TRAIL bind their corresponding cellular receptors. The adaptor protein FADD is recruited to the receptor. FADD recruits procaspases to create the death-inducing signaling complex (DISC). Once DISC has formed, it facilitates autoproteolytic cleavage and caspase activation. Activated caspases cleave target molecules and stimulate apoptosis. The intrinsic pathway is initiated when the cell is exposed to stressors. The pro-apoptotic proteins BAK and BAX dissociate from BCL2 and disrupt the mitochondrial membrane, resulting in release of mitochondrial contents and apoptosis. The AKT pathway, which can be initiated through either EGFR or integrin stimulation, begins with receptor-mediated activation of PI3K. PI3K activation results in the formation of PIP3, which activates PDK1, which in turn activates AKT. AKT activates mTOR, which promotes cell survival. The human cytomegalovirus (HCMV) protein pUL7 and HCMV miRNAs inhibit FOXO. HCMV gB interacts with the EGFR while gH interacts with integrins to stimulate AKT.
